Glycolysis in Rhodotorula mucilaginosa (Yeast) (Rhodotorula rubra)

Class: Carbohydrate degradation

Sub-pathway: pyruvate from D-glyceraldehyde 3-phosphate
Step 4 of 5: Enolase, gene ENO, UniProt Q870B9, EC 4.2.1.11
  (2R)-2-phosphoglycerate = phosphoenolpyruvate + H2O [RHEA:10164]
  Cofactors: Mg(2+)
  Location: Cytoplasm
